# 2-Phenethylsulfanyl-5,6,7,8-tetrahydro-benzo[4,5]thieno[2,3-d]pyrimidin-4-ylamine
KEGG compound C11567

Properties
  Formula: C18H19N3S2
  Exact mass: 341.102
  Mol weight: 341.4936

Cross-references
  PubChem: 13732
  ChEBI: 1263
  NIKKAJI: J1.679.148B
